Left side:
- a 3-dehydro-D-guloside [3-dehydro-D-guloside]: CHEBI:145016; formula C6H9O6R, charge 0; SMILES *OC1O[C@H](CO)[C@H](O)C(=O)[C@H]1O
Right side:
- a 3-dehydro-D-glucoside [3-dehydro-D-glucoside]: CHEBI:145017; formula C6H9O6R, charge 0; SMILES *OC1O[C@H](CO)[C@@H](O)C(=O)[C@H]1O
Reaction SMILES (left to right): *OC1O[C@H](CO)[C@H](O)C(=O)[C@H]1O>>*OC1O[C@H](CO)[C@@H](O)C(=O)[C@H]1O
Status: approved, chemically balanced.

Enzymes curated in Swiss-Prot (1 proteins, 1 organisms):
- Escherichia coli (strain K12): ycjR, 3-dehydro-D-guloside 4-epimerase (P76044; experimental; PMID:30742415)

Literature: PMID:30742415

These participants make up RHEA:61728: a 3-dehydro-D-guloside = a 3-dehydro-D-glucoside
Cross-references: EcoCyc RXN-20681; MetaCyc RXN-20681
